NKX1-2 (NK1 homeobox 2)
Homo sapiens, CollecTRI2

Regulator class: DNA-binding transcription factor
Content: signed links from curated resources and from text mining of abstracts (ExTRI2); counts in brackets are statements of an increase or a decrease

Activated targets (1):
- MET (MET proto-oncogene, receptor tyrosine kinase): ExTRI2; PMID 29653123

Repressed targets (2):
- TCF3 (transcription factor 3): ExTRI2; PMID 22475651
- NR2F2 (nuclear receptor subfamily 2 group F member 2): ExTRI2; PMID 31615896
